# hsa-miR-483-5p

Organism: Mus musculus
Source: miRTarBase
Content: experimentally tested microRNA to target interactions; genes are those of the organism named

Repressed targets with strong evidence (1):
- Socs3 (suppressor of cytokine signaling 3): Luciferase reporter assay, Western blotting, Microarray, in vitro cullelar assays, qRT-PCR; PMID 22052201
